Olfr1495 (MGI:MGI:3031329)
GO-CAM causal activity model. Organism: Mus musculus.

Annotated activities:
- Or10q12 acts causally upstream of or within G protein-coupled receptor signaling pathway [sequence alignment: PMID 14611657]
- Or10q12 acts causally upstream of or within sensory perception of smell [sequence alignment: PMID 14611657]
- Or10q12 has olfactory receptor activity [sequence alignment: PMID 14611657]
Other statements:
- Or10q12 (located in membrane) [sequence alignment: PMID 14611657]